Curated chemical-gene interactions, Comparative Toxicogenomics Database
Organism: Mus musculus

Interactions in context:
- the compound inhibits the reaction [Ovalbumin results in increased expression of IFNG protein] (PMID 28344896)
- the compound inhibits the reaction [Ovalbumin results in increased expression of IL2 protein] (PMID 28344896)

Compound: hiiranlactone D (MeSH C558275)
